A biochemical reaction

Equation
Tetrahomomethionine + 2 [Reduced NADPH---hemoprotein reductase] + 2 Oxygen <=> 7-Methylthioheptanaldoxime + 2 [Oxidized NADPH---hemoprotein reductase] + CO2 + 3 H2O

Compounds
* H2O (C00001, H2O)
* Oxygen (C00007, O2)
* CO2 (C00011, CO2)
* [Reduced NADPH---hemoprotein reductase] (C03024)
* [Oxidized NADPH---hemoprotein reductase] (C03161)
* Tetrahomomethionine (C17225, C9H19NO2S)
* 7-Methylthioheptanaldoxime (C17249, C8H17NOS)

Substrate-product pairs
* Tetrahomomethionine / 7-Methylthioheptanaldoxime (RC02295)

Pathways
* Glucosinolate biosynthesis (map00966)
* 2-Oxocarboxylic acid metabolism (map01210)

This reaction is tetrahomomethionine,[NADPH---hemoprotein reductase]:oxygen oxidoreductase.
KEGG reaction R08673

Enzymes
* homomethionine N-monooxygenase (EC 1.14.14.42)

Orthologs
* homomethionine N-monooxygenase (CYP79F1, K12154): Arabidopsis CYP79F1

Comment
* multi-step reaction (similar to R10671, R00730+R04460+R07190)

Cross-references
* RHEA: 33246
